Pathway figure: Glucose metabolism in feline hepatocytes
Paper: Cats and Carbohydrates: The Carnivore Fantasy?. Adronie Verbrugghe, et al. Vet Sci. 2017 Dec;4(4):55. PMC5753635, F3
Possible Homo sapiens genes, matched automatically to the figure's text: PPP1R3C

Caption: Glucose metabolism in feline hepatocytes. (1) Minimal to absent hepatic glucokinase activity [,,,], and no glucokinase gene expression []. No regulation of glucokinase by glucokinase regulatory protein (GKRP). Although the GCKR gene is present, GCKR mRNA expression and GKRP activity are absent [,]. (2) Upregulation of other hexokinases seems unlikely due to inhibition by glucose-6-phosphate, which is continuously formed by gluconeogenesis; (3) activities of rate limiting enzymes of gluconeogenesis (i.e., pyruvate carboxylase, fructose-1,6-biphosphatase, and glucose-6-phosphatase) are upregulated [,]; (4) glucose-6-phosphate-mediated inhibition of hexokinase I, II and III may be overcome by activation of glucose disposal pathways that occur distal to the glucokinase-mediated phosphorylation step, promoting glucose oxidation pathways such as glycolysis (i.e., pyruvate kinase), fructolysis (i.e., fructokinase), pentose phosphate pathway (i.e., glucose-6-phosphate dehydrogenase) and anaerobic glycolysis (i.e., lactate dehydrogenase) [,] and stimulate glycogenesis; (5) minimal activity of hepatic glycogen synthase has been assumed []. However, glycogen content in the feline liver is similar to in dogs and humans []. Activation of glycogenesis by protein targeting to glycogen (PTG) may allow synthesis of glycogen when glucose is lacking, using gluconeogenic precursors such as amino acids [].
